Pathway: UMP biosynthesis via de novo pathway
Organism: Bacillus thuringiensis (strain Al Hakam)

Class: Pyrimidine metabolism

Sub-pathway: (S)-dihydroorotate from bicarbonate
Step 1 of 3: Carbamoyl phosphate synthase large chain, gene carB (BALH_3516), UniProt A0RHQ8, EC 6.3.4.16, 6.3.5.5
  hydrogencarbonate + L-glutamine + 2 ATP + H2O = carbamoyl phosphate + L-glutamate + 2 ADP + phosphate + 2 H(+) [RHEA:18633]
  hydrogencarbonate + NH4(+) + 2 ATP = carbamoyl phosphate + 2 ADP + phosphate + 2 H(+) [RHEA:18029]
  Cofactors: Mg(2+), Mn(2+)
  Function: Large subunit of the glutamine-dependent carbamoyl phosphate synthetase (CPSase). CPSase catalyzes the formation of carbamoyl phosphate from the ammonia moiety of glutamine, carbonate, and phosphate donated by ATP, constituting the first step of 2 biosynthetic pathways, one leading to arginine and/or urea and the other to pyrimidine nucleotides. The large subunit (synthetase) binds the substrates ammonia (free or transferred from glutamine from the small subunit), hydrogencarbonate and ATP and carries out an ATP-coupled ligase reaction, activating hydrogencarbonate by forming carboxy phosphate which reacts with ammonia to form carbamoyl phosphate.
  Evidence for the pathway: by sequence model
Step 2 of 3: Aspartate carbamoyltransferase catalytic subunit, gene pyrB (BALH_3519), UniProt A0RHR1, EC 2.1.3.2
  carbamoyl phosphate + L-aspartate = N-carbamoyl-L-aspartate + phosphate + H(+) [RHEA:20013]
  Evidence for the pathway: by sequence model
Step 3 of 3: Dihydroorotase, gene pyrC (BALH_3518), UniProt A0RHR0, EC 3.5.2.3
  (S)-dihydroorotate + H2O = N-carbamoyl-L-aspartate + H(+) [RHEA:24296]
  Cofactors: Zn(2+)
  Function: Catalyzes the reversible cyclization of carbamoyl aspartate to dihydroorotate.
  Evidence for the pathway: by sequence model

Sub-pathway: orotate from (S)-dihydroorotate (NAD(+) route)
Step 1 of 1: Dihydroorotate dehydrogenase B (NAD(+)), catalytic subunit, gene pyrD (BALH_3514), UniProt A0RHQ6, EC 1.3.1.14
  (S)-dihydroorotate + NAD(+) = orotate + NADH + H(+) [RHEA:13513]
  Cofactors: FMN
  Location: Cytoplasm
  Function: Catalyzes the conversion of dihydroorotate to orotate with NAD(+) as electron acceptor.
Step 1 of 1: Dihydroorotate dehydrogenase B (NAD(+)), electron transfer subunit, gene pyrK (BALH_3515), UniProt A0RHQ7
  Cofactors: [2Fe-2S] cluster, FAD
  Function: Responsible for channeling the electrons from the oxidation of dihydroorotate from the FMN redox center in the PyrD type B subunit to the ultimate electron acceptor NAD(+).
  Evidence for the pathway: by sequence model
